hsa-miR-3937
Homo sapiens, miRTarBase

Content: experimentally tested microRNA to target interactions; genes are those of the organism named

Weak evidence from HITS-CLIP, PMID 19536157 (5):
EPHA4, CYTH2, ZNF532, ARMCX6, SEPTIN4

Weak evidence from HITS-CLIP, PMID 23313552 (6):
- RNF115 (ring finger protein 115)
- ALDH6A1 (aldehyde dehydrogenase 6 family member A1)
- SIRAL2 (SIR2 antiphage like 2)
- PLLP (plasmolipin)
- ZNF707 (zinc finger protein 707)
- PIGR (polymeric immunoglobulin receptor)

Weak evidence from HITS-CLIP, PMID 23824327 (8):
ABI2, ATAD3C, CBX5, CLSTN1, CPSF2, FAHD1, PTRH2, SMTNL2

Weak evidence from HITS-CLIP, PMID 27418678 (1):
TVP23C

Weak evidence from PAR-CLIP, PMID 20371350 (3):
SLC27A1, CD81, IGDCC3

Weak evidence from PAR-CLIP, PMID 22012620 (1):
- FANCA (FA complementation group A)

Weak evidence from PAR-CLIP, PMID 22100165 (1):
NDUFA11

Weak evidence from PAR-CLIP, PMID 23446348 (2):
IRAK3 RRP36

Weak evidence from PAR-CLIP, PMID 23592263 (14):
PHYHIP, RAI1, SEMA3F, B4GALNT4, EIF3C, SRCIN1, PCSK4, GNAI2, SACK1H, EIF3CL, ZNF385A, SREBF2, NFIC, VPS37B

Weak evidence from PAR-CLIP, PMID 26701625 (15):
ARHGDIA, CACNA1H, CDKN1A, CEP170B, FZD7, GTF3C1, LMNB2, LTBP4, MAP1S, NCOR2, NPLOC4, NPW, SLC7A5, TMEM184B, YKT6

Weak evidence from PAR-CLIP, PMID 27292025 (3):
KCNIP3, MAPK1IP1L, NDUFA7
